Caption: Proposed mechanisms by which BK channels mediate β-adrenergic relaxation in UBSM cells with illustrations of the differential outcomes following channel pharmacological inhibition or genetic ablation in the WT (top) and the BK-KO mouse (bottom), respectively. In UBSM cells from WT mice, functionally active BK channels regulate Ca2+ entry via L-type voltage-gated Ca2+ (CaV) channels, and thus contractility (top). In addition, BK channels are under the local control of the so-called “Ca2+ sparks” caused by Ca2+ release from the ryanodine receptors of the sarcoplasmic reticulum, adjacent to the cell membrane (, ). After permanent BK channel gene deletion in the BK-KO mouse, an adaptive compensatory upregulation of the β-adrenergic receptor (β-AR)-cAMP-PKA signaling pathway develops. The enhanced β-AR/PKA activity compensates for the increased Ca2+ entry via L-type CaV channels that occurs due to sustained membrane depolarization in the absence on the BK channels. AC, adenylyl cyclase; Gs, stimulatory G protein; PKA, cAMP-dependent protein kinase; PLB, phospholamban; RyR, ryanodine receptor; SR, sarcoplasmic reticulum.
Paper: β-Adrenergic relaxation of mouse urinary bladder smooth muscle in the absence of large-conductance Ca2+-activated K+ channel. Sean M. Brown, et al. Am J Physiol Renal Physiol. 2008 Oct;295(4):F1149-F1157. PMC2576154, Fig. 9
Pathway figure: β-Adrenergic relaxation of mouse urinary bladder smooth muscle in the absence of large-conductance Ca2+-activated K+ channel.
